iMM1415: Transport, Extracellular (part 3 of 3)
Organism: Mus musculus
516 reactions and 167 genes.

335. Maltose transport (uniport) (MALTt1r)
   Maltose C12H22O11 [extracellular space] <-> Maltose C12H22O11 [cytosol]
   Genes: Slc2a3
   Rhea 33173, 33172; MetaNetX MNXR101364

336. Mannose transport (uniport) (MANt1r)
   D-Mannose [extracellular space] <-> D-Mannose [cytosol]
   Genes: Slc2a1 or Slc2a3 or Slc2a2
   MetaNetX MNXR101402

337. D-mannose transport via sodium cotransport (MANt4)
   D-Mannose [extracellular space] + Sodium [extracellular space] <-> D-Mannose [cytosol] + Sodium [cytosol]
   Genes: Slc5a9
   MetaNetX MNXR101404

338. Methylglyoxal transport (cytosol to extracellular) (MTHGXLt)
   Methylglyoxal [cytosol] -> Methylglyoxal [extracellular space]
   MetaNetX MNXR101755

339. L-methionine transport in via sodium symport (METt4)
   L-Methionine [extracellular space] + Sodium [extracellular space] -> L-Methionine [cytosol] + Sodium [cytosol]
   Genes: Slc38a1 or Slc6a14 or Slc38a2 or Slc22a5
   MetaNetX MNXR101492

340. L-methionine transport via diffusion (extracellular to cytosol) (METtec)
   L-Methionine [extracellular space] <-> L-Methionine [cytosol]
   Genes: Slc43a1 or Slc43a2
   MetaNetX MNXR101493

341. N2m2nmasn transport, Golgi to extracellular (N2M2NMASNt)
   N-Acetyl-beta-D-glucosaminyl-1,2-alpha-D-mannosyl-1,3-(N-acetyl-beta-D-glucosaminyl-1,2-alpha-D-mannosyl-1,6)-(N-acetyl-beta-D-glucosaminyl-1,4)-beta-D-mannosyl-1,4-N-acetyl-beta-D-glucosaminyl-R [golgi apparatus] -> N-Acetyl-beta-D-glucosaminyl-1,2-alpha-D-mannosyl-1,3-(N-acetyl-beta-D-glucosaminyl-1,2-alpha-D-mannosyl-1,6)-(N-acetyl-beta-D-glucosaminyl-1,4)-beta-D-mannosyl-1,4-N-acetyl-beta-D-glucosaminyl-R [extracellular space]
   MetaNetX MNXR101795

342. Methanol diffusion (MEOHt2)
   Methanol [extracellular space] <-> Methanol [cytosol]
   Rhea 34873, 34872; MetaNetX MNXR101464

343. Metanephrine secretion via secretory vesicle (ATP driven) (MEPIVESSte)
   2 ATP C10H12N5O13P3 [cytosol] + 2 H2O [cytosol] + 3 Metanephrine [cytosol] -> 2 ADP C10H12N5O10P2 [cytosol] + 2 H+ [cytosol] + 3 Metanephrine [extracellular space] + 2 Phosphate [cytosol]
   MetaNetX MNXR101465

344. Nicotinic acid transport (NACt)
   Nicotinate [extracellular space] -> Nicotinate [cytosol]
   MetaNetX MNXR101808

345. Sodium transport (uniport) (NAt)
   Sodium [extracellular space] <-> Sodium [cytosol]
   Genes: Slc5a3 or Slc5a1 or Slc5a5
   Rhea 34963, 34966; MetaNetX MNXR101804

346. Sodium proton antiporter  HNA is 11 (NAt3_1)
   H+ [extracellular space] + Sodium [cytosol] <-> H+ [cytosol] + Sodium [extracellular space]
   Genes: Slc9a4 or Slc9a1 or Slc9a3 or Slc9a2 or Slc9a5
   Rhea 29422, 29420; MetaNetX MNXR101803

347. Sodium/ammonium proton antiporter (NAt5)
   Sodium [cytosol] + Ammonium [extracellular space] <-> Sodium [extracellular space] + Ammonium [cytosol]
   Genes: Slc9a1 or Slc9a3 or Slc9a2
   MetaNetX MNXR101916

348. Ammonia transport via proton antiport (NH4t3r)
   H+ [extracellular space] + Ammonium [cytosol] <-> H+ [cytosol] + Ammonium [extracellular space]
   Genes: Rhbg or Rhag
   MetaNetX MNXR101951

349. Nicotinamide acid uptake (NCAMUP)
   Nicotinamide [extracellular space] -> Nicotinamide [cytosol]
   MetaNetX MNXR101918

350. Xenobiotic transport (NIFEDIPINEte)
   Nifedipine c [extracellular space] <-> Nifedipine c [cytosol]
   MetaNetX MNXR101962

351. NO transport (diffusion) (NOt)
   Nitric oxide [extracellular space] <-> Nitric oxide [cytosol]
   MetaNetX MNXR101998

352. Xenobiotic transport (NPTHLte)
   Naphthalene [extracellular space] <-> Naphthalene [cytosol]
   MetaNetX MNXR102014

353. Norepinephrine sulfate transport (diffusion) (NRPPHRSFt)
   Sulfate derivative of norepinephrine [cytosol] -> Sulfate derivative of norepinephrine [extracellular space]
   MetaNetX MNXR102015

354. Ornithine transport via diffusion (ORNt)
   Ornithine [extracellular space] -> Ornithine [cytosol]
   Genes: Slc7a2 or Slc7a1 or Slc7a3
   MetaNetX MNXR102223

355. Superoxide anion transport via diffusion (extracellular) (O2St)
   Superoxide anion [cytosol] <-> Superoxide anion [extracellular space]
   MetaNetX MNXR102089

356. O2 transport  diffusion (O2t)
   O2 [extracellular space] <-> O2 [cytosol]
   MetaNetX MNXR102090

357. Oagd3 hs transport (OAGD3te)
   9-O-Acetylated GD3 (homo sapiens) [cytosol] <-> 9-O-Acetylated GD3 (homo sapiens) [extracellular space]
   MetaNetX MNXR102104

358. Oagt3 hs transport (OAGT3te)
   9-O-Acetylated GT3 (homo sapiens) [cytosol] <-> 9-O-Acetylated GT3 (homo sapiens) [extracellular space]
   MetaNetX MNXR102106

359. Octanoate transport via diffusion (OCTAt)
   Octanoate (n-C8:0) [extracellular space] <-> Octanoate (n-C8:0) [cytosol]
   Rhea 29761, 29762; MetaNetX MNXR99126

360. Xenobiotic transport (OMEPRAZOLEte)
   Omeprazole c [extracellular space] <-> Omeprazole c [cytosol]
   MetaNetX MNXR102184

361. Xenobiotic transport (ONPTHLte)
   Naphthalene epoxide [extracellular space] <-> Naphthalene epoxide [cytosol]
   MetaNetX MNXR102194

362. 1-Alkyl 2-Acteylglycerol 3-Phosphocholine Transport, Vescicular (PAFt)
   1-alkyl 2-acteylglycerol 3-phosphocholine (homo sapiens) [extracellular space] <-> 1-alkyl 2-acteylglycerol 3-phosphocholine (homo sapiens) [cytosol]
   MetaNetX MNXR102327

363. Phosphatidylcholine transporter (PCt)
   ATP C10H12N5O13P3 [cytosol] + H2O [cytosol] + Phosphatidylcholine (homo sapiens) [cytosol] <-> ADP C10H12N5O10P2 [cytosol] + H+ [cytosol] + Phosphatidylcholine (homo sapiens) [extracellular space] + Phosphate [cytosol]
   Genes: Abcb4 or Abcb4 or Abcb4
   MetaNetX MNXR102419

364. PHEACGLN extracellular transport via diffusion (PHEACGLNt)
   Alpha-N-Phenylacetyl-L-glutamine [cytosol] <-> Alpha-N-Phenylacetyl-L-glutamine [extracellular space]
   MetaNetX MNXR102621

365. Heme transport (PHEMEt)
   Protoheme C34H30FeN4O4 [extracellular space] -> Protoheme C34H30FeN4O4 [cytosol]
   Genes: Slc46a1
   MetaNetX MNXR102625

366. Phosphatidylethanolamine flippase (PEFLIP)
   ATP C10H12N5O13P3 [cytosol] + H2O [cytosol] + Phosphatidylethanolamine (homo sapiens) [extracellular space] -> ADP C10H12N5O10P2 [cytosol] + H+ [cytosol] + Phosphatidylethanolamine (homo sapiens) [cytosol] + Phosphate [cytosol]
   Genes: Atp8a1 or Atp10a
   MetaNetX MNXR102477

367. Phosphatidylethanolamine Transport (PEt)
   Phosphatidylethanolamine (homo sapiens) [extracellular space] <-> Phosphatidylethanolamine (homo sapiens) [cytosol]
   MetaNetX MNXR102505

368. L-phenylalanine transport in via sodium symport (PHEt4)
   Sodium [extracellular space] + L-Phenylalanine [extracellular space] -> Sodium [cytosol] + L-Phenylalanine [cytosol]
   Genes: Slc38a2 or Slc7a3 or Slc6a14 or Slc7a2 or Slc38a1 or Slc7a1 or Slc38a4
   MetaNetX MNXR102636

369. Xenobiotic transport (PERILLYLte)
   Perillyl alcohol [extracellular space] <-> Perillyl alcohol [cytosol]
   MetaNetX MNXR102496

370. Phylloquinone transport (PHYQt)
   ATP C10H12N5O13P3 [cytosol] + H2O [cytosol] + Phylloquinone [extracellular space] -> ADP C10H12N5O10P2 [cytosol] + H+ [cytosol] + Phylloquinone [cytosol] + Phosphate [cytosol]
   MetaNetX MNXR102652

371. Fatty acid transport via diffusion (PHYTt)
   Phytanic acid [extracellular space] <-> Phytanic acid [cytosol]
   MetaNetX MNXR102660

372. Phosphatidylglycerol Transport (PGLYCt)
   Phosphatidylglycerol (homo sapiens) [extracellular space] <-> Phosphatidylglycerol (homo sapiens) [cytosol]
   MetaNetX MNXR102544

373. Phosphate transport in/out via three Na+ symporter (PIt7_copy1)
   3 Sodium [extracellular space] + Phosphate [extracellular space] <-> 3 Sodium [cytosol] + Phosphate [cytosol]
   Genes: Slc34a1 or Slc34a2
   MetaNetX MNXR102874

374. Phosphate transport in/out via three Na+ symporter (PIt7_copy2)
   3 Sodium [extracellular space] + Phosphate [extracellular space] -> 3 Sodium [cytosol] + Phosphate [cytosol]
   Genes: Slc17a4 or Slc17a3 or Slc17a1
   MetaNetX MNXR102874

375. Phosphate transport in/out via Na+ symporter (PIt8)
   1.5 Sodium [extracellular space] + Phosphate [extracellular space] <-> 1.5 Sodium [cytosol] + Phosphate [cytosol]
   Genes: Slc20a1 or Slc20a2
   MetaNetX MNXR102875

376. Phosphate transport in/out via two Na+ symporter (PIt9)
   2 Sodium [extracellular space] + Phosphate [extracellular space] <-> 2 Sodium [cytosol] + Phosphate [cytosol]
   Genes: Slc34a3
   MetaNetX MNXR102876

377. Progesterone transport (PRGSTRNt)
   Prgstrn c [extracellular space] <-> Prgstrn c [cytosol]
   MetaNetX MNXR103168

378. Pantothenate sodium symporter  II (PNTOt5)
   ATP C10H12N5O13P3 [cytosol] + H2O [cytosol] + 2 Sodium [extracellular space] + (R)-Pantothenate [extracellular space] -> ADP C10H12N5O10P2 [cytosol] + H+ [cytosol] + 2 Sodium [cytosol] + Phosphate [cytosol] + (R)-Pantothenate [cytosol]
   Genes: Slc5a6
   MetaNetX MNXR103055

379. D-proline reversible transport via proton symport (PRODt2r)
   H+ [extracellular space] + D-Proline [extracellular space] <-> H+ [cytosol] + D-Proline [cytosol]
   Genes: Slc36a1
   MetaNetX MNXR103188

380. Propionate transport, diffusion (PPAtr)
   Propionate (n-C3:0) [extracellular space] -> Propionate (n-C3:0) [cytosol]
   MetaNetX MNXR103094

381. Prostaglandin uniport (PROSTGF2t)
   Prostaglandin F2alpha [extracellular space] <-> Prostaglandin F2alpha [cytosol]
   Genes: Slc22a2 or Slc22a2 or Slc22a1
   MetaNetX MNXR103204

382. Ribose transport in via proton symporter (RIBt2)
   H+ [extracellular space] + D-Ribose [extracellular space] -> H+ [cytosol] + D-Ribose [cytosol]
   MetaNetX MNXR104037

383. D-ribose transport via diffusion (RIBt)
   D-Ribose [extracellular space] <-> D-Ribose [cytosol]
   MetaNetX MNXR104036

384. L proline reversible transport via proton symport (PROt2r)
   H+ [extracellular space] + L-Proline [extracellular space] <-> H+ [cytosol] + L-Proline [cytosol]
   Genes: Slc36a1
   Rhea 28963, 28964; MetaNetX MNXR103211

385. PROt4 LPAREN 2 RPAREN r (PROt4_2_r)
   2 Sodium [extracellular space] + L-Proline [extracellular space] <-> 2 Sodium [cytosol] + L-Proline [cytosol]
   Genes: Slc6a7
   MetaNetX MNXR103212

386. Na+/Proline-L symporter (PROt4)
   Sodium [extracellular space] + L-Proline [extracellular space] -> Sodium [cytosol] + L-Proline [cytosol]
   Genes: Slc38a4 or Slc38a1 or Slc38a2
   Rhea 28968, 28969; MetaNetX MNXR103197

387. Phosphatidylserine flippase (PSFLIP)
   ATP C10H12N5O13P3 [cytosol] + H2O [cytosol] + Phosphatidylserine (homo sapiens) [extracellular space] -> ADP C10H12N5O10P2 [cytosol] + H+ [cytosol] + Phosphate [cytosol] + Phosphatidylserine (homo sapiens) [cytosol]
   Genes: Atp8a1 or Atp10a
   MetaNetX MNXR103247

388. Transport of Phosphatidylserine (PSt3)
   Phosphatidylserine (homo sapiens) [extracellular space] <-> Phosphatidylserine (homo sapiens) [cytosol]
   MetaNetX MNXR103316

389. Pyridoxamine transport via diffusion (PYDAMtr)
   Pyridoxamine [extracellular space] <-> Pyridoxamine [cytosol]
   Rhea 28468, 28467; MetaNetX MNXR103358

390. Fatty acid transport via diffusion (PTDCAt)
   Pentadecanoate C150 C15H29O2 [extracellular space] <-> Pentadecanoate C150 C15H29O2 [cytosol]
   MetaNetX MNXR103325

391. RTOTAL2 transport (RTOTAL2t)
   R total 2 position [extracellular space] <-> R total 2 position [cytosol]
   Rhea 38882, 38879; MetaNetX MNXR127302

392. RTOTAL3 transport (RTOTAL3t)
   R total 3 position [extracellular space] <-> R total 3 position [cytosol]
   Rhea 38882, 38879; MetaNetX MNXR127302

393. Pyridoxine transport via diffusion (PYDXNtr)
   Pyridoxine [extracellular space] <-> Pyridoxine [cytosol]
   Rhea 28472, 28470; MetaNetX MNXR103364

394. RTOTAL transport (RTOTALt)
   Rtotal c [extracellular space] <-> Rtotal c [cytosol]
   Rhea 38882, 38879; MetaNetX MNXR127302

395. S2l2fn2m2masn transport, Golgi to extracellular (S2L2FN2M2MASNt)
   PA6 [golgi apparatus] -> PA6 [extracellular space]
   MetaNetX MNXR104153

396. Pyridoxal transport via diffusion (PYDXtr)
   Pyridoxal [extracellular space] <-> Pyridoxal [cytosol]
   Rhea 28462, 28465; MetaNetX MNXR103370

397. Sarcosine transport (extracellular to cytosol) (SARCStex)
   Sarcosine C3H7NO2 [extracellular space] -> Sarcosine C3H7NO2 [cytosol]
   MetaNetX MNXR104273

398. Pyruvate transport in via proton symport (PYRt2)
   H+ [extracellular space] + Pyruvate [extracellular space] <-> H+ [cytosol] + Pyruvate [cytosol]
   Genes: Slc16a3 or Slc16a7 or Slc16a1
   MetaNetX MNXR103385

399. Selenate transport via sodium symport (SELt4_3)
   3 Sodium [extracellular space] + Selenate [extracellular space] <-> 3 Sodium [cytosol] + Selenate [cytosol]
   Genes: Slc13a1
   MetaNetX MNXR104326

400. Sphingosylphosphorylcholine transport (diffusion) (SPC_HSt)
   Sphingosylphosphorylcholine (homo sapiens) [cytosol] <-> Sphingosylphosphorylcholine (homo sapiens) [extracellular space]
   MetaNetX MNXR104479

401. Sph1p transport (SPH1Pte)
   Sphinganine 1 phosphate C18H39NO5P [cytosol] <-> Sphinganine 1 phosphate C18H39NO5P [extracellular space]
   Rhea 38673, 38672; MetaNetX MNXR104482

402. Sphingosine-1-phosphate transport (SPHS1Pte)
   Sphingosine 1-phosphate [cytosol] <-> Sphingosine 1-phosphate [extracellular space]
   MetaNetX MNXR104490

403. Ribitol transport via passive diffusion (RBTt)
   Ribitol [cytosol] -> Ribitol [extracellular space]
   MetaNetX MNXR103438

404. D-tagatose uptake via diffusion (TAGAT_Dt)
   D-Tagatose [extracellular space] -> D-Tagatose [cytosol]
   MetaNetX MNXR104707

405. Triacylglycerol Transport (TAGt)
   Triacylglycerol (homo sapiens) [extracellular space] <-> Triacylglycerol (homo sapiens) [cytosol]
   MetaNetX MNXR104712

406. TAURt4 LPAREN 2 RPAREN r (TAURt4_2_r)
   2 Sodium [extracellular space] + Taurine C2H7NO3S [extracellular space] <-> 2 Sodium [cytosol] + Taurine C2H7NO3S [cytosol]
   Genes: Slc6a6
   MetaNetX MNXR104734

407. Xenobiotic transport (TAXOLte)
   Paclitaxel [extracellular space] <-> Paclitaxel [cytosol]
   MetaNetX MNXR104736

408. Fatty acid transport via diffusion (STRDNCt)
   Stearidonic acid C18:4, n-3 [extracellular space] <-> Stearidonic acid C18:4, n-3 [cytosol]
   MetaNetX MNXR104604

409. Succinate transport via sodium symport (SUCCt4_2)
   2 Sodium [extracellular space] + Succinate [extracellular space] <-> 2 Sodium [cytosol] + Succinate [cytosol]
   Genes: Slc13a2
   MetaNetX MNXR104624

410. Succinate transport via sodium symport (SUCCt4_3)
   3 Sodium [extracellular space] + Succinate [extracellular space] <-> 3 Sodium [cytosol] + Succinate [cytosol]
   Genes: Slc13a3 or Slc13a3
   MetaNetX MNXR104625

411. Thiocyanate transport via diffusion (cytosol to extracellular) (TCYNTt)
   Thiocyanate [cytosol] -> Thiocyanate [extracellular space]
   MetaNetX MNXR104749

412. Bile acid intracellular transport (TDCHOLAte)
   Taurochenodeoxycholate [extracellular space] <-> Taurochenodeoxycholate [cytosol]
   MetaNetX MNXR104750

413. Fatty acid transport via diffusion (TETHEX3t)
   Tetracosahexaenoic acid, n-3 [extracellular space] <-> Tetracosahexaenoic acid, n-3 [cytosol]
   MetaNetX MNXR104783

414. Fatty acid retinol efflux (RETFAt)
   Fatty acid retinol [cytosol] -> Fatty acid retinol [extracellular space]
   MetaNetX MNXR103996

415. Fatty acid retinol efflux (9-cis) (RETFAt1)
   Fatty acid 9-cis-retinol [cytosol] -> Fatty acid 9-cis-retinol [extracellular space]
   MetaNetX MNXR103997

416. Thymd transport (THYMDt1)
   Thymidine C10H14N2O5 [extracellular space] -> Thymidine C10H14N2O5 [cytosol]
   Genes: Slc29a2 or Slc29a1
   MetaNetX MNXR104821

417. Fatty acid retinol efflux (11-cis) (RETFAt2)
   Fatty acid 11-cis-retinol [cytosol] -> Fatty acid 11-cis-retinol [extracellular space]
   MetaNetX MNXR103998

418. Thymine reversible transport via facilated diffusion (THYMt)
   Thymine C5H6N2O2 [extracellular space] <-> Thymine C5H6N2O2 [cytosol]
   Genes: Slc29a2
   MetaNetX MNXR104853

419. T4 transport via facilitated diffusion (THYOXt2)
   L-Thyroxine [extracellular space] <-> L-Thyroxine [cytosol]
   Genes: Slc16a2
   MetaNetX MNXR104856

420. Fatty acid transport via diffusion (TETPENT3t)
   Tetracosapentaenoic acid, n-3 [extracellular space] <-> Tetracosapentaenoic acid, n-3 [cytosol]
   MetaNetX MNXR104787

421. Fatty acid transport via diffusion (TETPENT6t)
   Tetracosapentaenoic acid, n-6 [extracellular space] <-> Tetracosapentaenoic acid, n-6 [cytosol]
   MetaNetX MNXR104791

422. Fatty acid transport via diffusion (TETTET6t)
   Tetracosatetraenoic acid n-6 [extracellular space] <-> Tetracosatetraenoic acid n-6 [cytosol]
   MetaNetX MNXR104795

423. Thymidine transport in via sodium symport (THMDt4)
   Sodium [extracellular space] + Thymidine C10H14N2O5 [extracellular space] -> Sodium [cytosol] + Thymidine C10H14N2O5 [cytosol]
   Genes: Slc28a1 or Slc28a1 or Slc28a3
   MetaNetX MNXR104819

424. Thymidine transport (1:2 Na/Thymd cotransport) (THMDt5)
   2 Sodium [extracellular space] + Thymidine C10H14N2O5 [extracellular space] -> 2 Sodium [cytosol] + Thymidine C10H14N2O5 [cytosol]
   Genes: Slc28a3
   MetaNetX MNXR104820

425. Fatty acid transport via diffusion (TMNDNCt)
   Timnodonic acid C20:5, n-3 [extracellular space] <-> Timnodonic acid C20:5, n-3 [cytosol]
   MetaNetX MNXR104905

426. Xenobiotic transport (TOLBUTAMIDEte)
   Tolbutamide c [extracellular space] <-> Tolbutamide c [cytosol]
   MetaNetX MNXR104915

427. Thiamine transport in via proton  antiport (THMt3)
   H+ [cytosol] + Thiamin [extracellular space] <-> H+ [extracellular space] + Thiamin [cytosol]
   Genes: Slc19a3 or Slc19a2
   MetaNetX MNXR138864

428. Triiodothyronine sulfate transport (diffusion) (TRIODTHYSUFt)
   Triiodothyronine sulfate [cytosol] -> Triiodothyronine sulfate [extracellular space]
   MetaNetX MNXR104936

429. T3 transport via facilitated diffusion (TRIODTHYt2)
   Triiodothyronine [extracellular space] <-> Triiodothyronine [cytosol]
   Genes: Slc16a2
   MetaNetX MNXR104939

430. Retinoyl glucuronide efflux (RETNGLCt)
   Retinoyl glucuronide [cytosol] -> Retinoyl glucuronide [extracellular space]
   MetaNetX MNXR104009

431. L-tryptophan transport in via sodium symport (TRPt4)
   Sodium [extracellular space] + L-Tryptophan [extracellular space] -> Sodium [cytosol] + L-Tryptophan [cytosol]
   Genes: Slc6a14
   MetaNetX MNXR104951

432. Glucuronidated compound transport (TSTSTERONEGLCte)
   ATP C10H12N5O13P3 [cytosol] + H2O [cytosol] + Testosterone 3-glucosiduronic acid [cytosol] -> ADP C10H12N5O10P2 [cytosol] + H+ [cytosol] + Phosphate [cytosol] + Testosterone 3-glucosiduronic acid [extracellular space]
   Genes: Abcc1
   MetaNetX MNXR104955

433. Sulfonated testosterone transport (TSTSTERONESte)
   Tststerones c [cytosol] <-> Tststerones c [extracellular space]
   MetaNetX MNXR104958

434. Testosterone transport (TSTSTERONEt)
   Tststerone c [extracellular space] <-> Tststerone c [cytosol]
   MetaNetX MNXR104959

435. Thiosulfate transport via sodium symport (TSULt4_3)
   3 Sodium [extracellular space] + Thiosulfate [extracellular space] <-> 3 Sodium [cytosol] + Thiosulfate [cytosol]
   Genes: Slc13a1
   MetaNetX MNXR104967

436. Fatty acid transport (TTDCAtr_copy1)
   Tetradecanoate (n-C14:0) [extracellular space] -> Tetradecanoate (n-C14:0) [cytosol]
   MetaNetX MNXR99092

437. Fatty acid transport (TTDCAtr_copy2)
   Tetradecanoate (n-C14:0) [extracellular space] <-> Tetradecanoate (n-C14:0) [cytosol]
   MetaNetX MNXR99092

438. Thromboxane A2 transport (TXA2te)
   Thromboxane A2 [extracellular space] <-> Thromboxane A2 [cytosol]
   MetaNetX MNXR104980

439. Tyramine O-sulfate transport (diffusion) (TYMSFt)
   Tyramine O-sulfate [cytosol] -> Tyramine O-sulfate [extracellular space]
   MetaNetX MNXR104983

440. Retinoic acid transport (RETNt)
   Retinoate [cytosol] <-> Retinoate [extracellular space]
   MetaNetX MNXR103426

441. L-tyrosine transport in via sodium symport (TYRt4)
   Sodium [extracellular space] + L-Tyrosine [extracellular space] -> Sodium [cytosol] + L-Tyrosine [cytosol]
   Genes: Slc6a14
   MetaNetX MNXR105004

442. Retinol transport via faciliated diffusion (RETt)
   All-trans-Retinol [extracellular space] -> All-trans-Retinol [cytosol]
   MetaNetX MNXR104012

443. Riboflavin transport (ATP dependent) (RIBFLVt3)
   ATP C10H12N5O13P3 [cytosol] + H2O [cytosol] + Riboflavin C17H20N4O6 [extracellular space] -> ADP C10H12N5O10P2 [cytosol] + H+ [cytosol] + Phosphate [cytosol] + Riboflavin C17H20N4O6 [cytosol]
   MetaNetX MNXR104031

444. Urate export from cytosol (URATEt)
   Urate C5H4N4O3 [cytosol] -> Urate C5H4N4O3 [extracellular space]
   MetaNetX MNXR105145

445. Uracil transport via facilated diffusion (URAt)
   Uracil [extracellular space] <-> Uracil [cytosol]
   Genes: Slc29a2
   Rhea 27320, 28622; MetaNetX MNXR105147

446. Urea transport via facilitate diffusion (UREAt)
   Urea CH4N2O [extracellular space] <-> Urea CH4N2O [cytosol]
   Genes: Slc5a1 or Slc14a1 or Slc5a5 or Slc14a2
   Rhea 32802, 32799; MetaNetX MNXR105156

447. Urea, water cotransport (UREAt5)
   H2O [extracellular space] + Urea CH4N2O [extracellular space] <-> H2O [cytosol] + Urea CH4N2O [cytosol]
   Genes: Slc5a1
   Rhea 32802, 32799; MetaNetX MNXR105156

448. Uridine facilated transport in cytosol (URIt)
   Uridine [extracellular space] <-> Uridine [cytosol]
   Genes: Slc29a2 or Slc29a1
   MetaNetX MNXR105165

449. Uridine transport in via sodium symport (URIt4)
   Sodium [extracellular space] + Uridine [extracellular space] -> Sodium [cytosol] + Uridine [cytosol]
   Genes: Slc28a1 or Slc28a1 or Slc28a3 or Slc28a2
   MetaNetX MNXR105167

450. Uridine transport in via sodium symport (1:2) (URIt5)
   2 Sodium [extracellular space] + Uridine [extracellular space] -> 2 Sodium [cytosol] + Uridine [cytosol]
   Genes: Slc28a3
   MetaNetX MNXR105168

451. Fatty acid transport via diffusion (VACCt)
   Vaccenic acid [extracellular space] <-> Vaccenic acid [cytosol]
   MetaNetX MNXR105180

452. L-valine transport in via sodium symport (VALt4)
   Sodium [extracellular space] + L-Valine [extracellular space] -> Sodium [cytosol] + L-Valine [cytosol]
   Genes: Slc6a14
   Rhea 29267, 29270; MetaNetX MNXR105189

453. L-valine transport via diffusion (extracellular to cytosol) (VALtec)
   L-Valine [extracellular space] <-> L-Valine [cytosol]
   Genes: Slc43a1 or Slc43a2
   Rhea 29706, 29703; MetaNetX MNXR105190

454. Vitamin D2 release (VITD2t)
   Vitamin D2; ergocalciferol [cytosol] -> Vitamin D2; ergocalciferol [extracellular space]
   MetaNetX MNXR105201

455. Xenobiotic transport (WHDDCAte)
   Omega hydroxy dodecanoate (n-C12:0) [extracellular space] <-> Omega hydroxy dodecanoate (n-C12:0) [cytosol]
   MetaNetX MNXR105219

456. Xenobiotic transport (WHHDCAte)
   Omega hydroxy hexadecanoate (n-C16:0) [extracellular space] <-> Omega hydroxy hexadecanoate (n-C16:0) [cytosol]
   MetaNetX MNXR105220

457. Omega hydroxy testosterone transport (WHTSTSTERONEte)
   W hydroxy testosterone; 19-Hydroxytestosterone [cytosol] <-> W hydroxy testosterone; 19-Hydroxytestosterone [extracellular space]
   MetaNetX MNXR105221

458. Xenobiotic transport (WHTTDCAte)
   Omega hydroxy tetradecanoate (n-C14:0) [extracellular space] <-> Omega hydroxy tetradecanoate (n-C14:0) [cytosol]
   MetaNetX MNXR105222

459. Cholesterol ester transporter (XOLEST2te)
   Cholesterol ester (from FULLR2) [extracellular space] <-> Cholesterol ester (from FULLR2) [cytosol]
   MetaNetX MNXR105236

460. Cholesterol ester transporter (XOLESTte)
   Cholesterol ester [extracellular space] <-> Cholesterol ester [cytosol]
   MetaNetX MNXR105238

461. 24 trihydroxy cholesterol transport (XOLTRI24te)
   7-alpha,24(S)-Dihydroxycholesterol [cytosol] <-> 7-alpha,24(S)-Dihydroxycholesterol [extracellular space]
   MetaNetX MNXR105239

462. 25 trihydroxy cholesterol transport (XOLTRI25te)
   7-alpha,25-Dihydroxycholesterol [cytosol] <-> 7-alpha,25-Dihydroxycholesterol [extracellular space]
   MetaNetX MNXR105240

463. 27 trihydroxy cholesterol transport (XOLTRI27te)
   7-alpha,27-Dihydroxycholesterol [cytosol] <-> 7-alpha,27-Dihydroxycholesterol [extracellular space]
   MetaNetX MNXR105241

464. Xylitol transport via passive diffusion (XYLTt)
   Xylitol C5H12O5 [extracellular space] <-> Xylitol C5H12O5 [cytosol]
   MetaNetX MNXR105264

465. D xylose reversible transport (XYLt)
   D-Xylose [extracellular space] <-> D-Xylose [cytosol]
   Genes: Slc2a3
   MetaNetX MNXR105270

466. Gamma-Tocopherol (Vit. E) transport (YVITEt)
   Gamma-Tocopherol [extracellular space] -> Gamma-Tocopherol [cytosol]
   MetaNetX MNXR105272

467. 25-hydroxyvitamin D2 transport from cytoplasm (25HVITD2t)
   25-Hydroxyvitamin D2 [cytosol] -> 25-Hydroxyvitamin D2 [extracellular space]
   MetaNetX MNXR94737

468. 25-hydroxyvitamin D2 transport in cytoplasm (25HVITD2tin)
   25-Hydroxyvitamin D2 [extracellular space] -> 25-Hydroxyvitamin D2 [cytosol]
   MetaNetX MNXR94737

469. 25-hydroxyvitamin D3 transport from cytoplasm (25HVITD3t)
   25-Hydroxyvitamin D3 [cytosol] -> 25-Hydroxyvitamin D3 [extracellular space]
   MetaNetX MNXR94739

470. 25-hydroxyvitamin D3 transport in cytoplasm (25HVITD3tin)
   25-Hydroxyvitamin D3 [extracellular space] -> 25-Hydroxyvitamin D3 [cytosol]
   MetaNetX MNXR94739

471. 4 aminobutyrate reversible transport in via proton symport (ABUTt2r)
   4-Aminobutanoate [extracellular space] + H+ [extracellular space] <-> 4-Aminobutanoate [cytosol] + H+ [cytosol]
   Genes: Slc36a1
   Rhea 28916, 28917; MetaNetX MNXR94994

472. ABUTt4 LPAREN 2 RPAREN r (ABUTt4_2_r)
   4-Aminobutanoate [extracellular space] + 2 Sodium [extracellular space] <-> 4-Aminobutanoate [cytosol] + 2 Sodium [cytosol]
   Genes: Slc6a1 or Slc6a11 or Slc6a13 or Slc6a12
   MetaNetX MNXR95192

473. GABA secretion via secretory vesicle (ATP driven) (GABAVESSEC)
   3 4-Aminobutanoate [cytosol] + ATP C10H12N5O13P3 [cytosol] + H2O [cytosol] -> 3 4-Aminobutanoate [extracellular space] + ADP C10H12N5O10P2 [cytosol] + H+ [cytosol] + Phosphate [cytosol]
   Genes: Slc32a1
   MetaNetX MNXR99916

474. Fatty acid transport via diffusion (ADRNt)
   Adrenic acid [extracellular space] <-> Adrenic acid [cytosol]
   MetaNetX MNXR95490

475. Fatty acid electroneutral transport (FATP6t)
   Adrenic acid [cytosol] + Sodium [cytosol] <-> Adrenic acid [extracellular space] + Sodium [extracellular space]
   Genes: Slc27a5 or Slc27a2
   MetaNetX MNXR99455

476. Fatty acid transport via diffusion (ARACHDt2)
   Arachidonic acid [extracellular space] <-> Arachidonic acid [cytosol]
   MetaNetX MNXR95918

477. Fatty acid electroneutral transport (FATP5t)
   Arachidonic acid [cytosol] + Sodium [cytosol] <-> Arachidonic acid [extracellular space] + Sodium [extracellular space]
   Genes: Slc27a5
   MetaNetX MNXR99454

478. Fatty acid transport via diffusion (ARACHt)
   Arachidic acid [extracellular space] <-> Arachidic acid [cytosol]
   MetaNetX MNXR95921

479. Fatty acid electroneutral transport (FATP4t)
   Arachidic acid [cytosol] + Sodium [cytosol] <-> Arachidic acid [extracellular space] + Sodium [extracellular space]
   Genes: Slc27a5
   MetaNetX MNXR99453

480. Cholate transport via sodium cotransport (CHOLATEt2)
   Cholate c [extracellular space] + 2 Sodium [extracellular space] -> Cholate c [cytosol] + 2 Sodium [cytosol]
   Genes: Slc10a1 or Slc10a2
   MetaNetX MNXR96695

481. ABC bile acid transporter (CHOLATEt3)
   ATP C10H12N5O13P3 [cytosol] + Cholate c [cytosol] + H2O [cytosol] -> ADP C10H12N5O10P2 [cytosol] + Cholate c [extracellular space] + H+ [cytosol] + Phosphate [cytosol]
   Genes: Abcc3 or Abcb11 or Abcc3 or Abcc3
   Rhea 50050, 50051; MetaNetX MNXR96696

482. L carnitine reversible transport (CRNt_copy1)
   L-Carnitine [extracellular space] <-> L-Carnitine [cytosol]
   Genes: Slc22a5
   Rhea 34962, 34960; MetaNetX MNXR96906

483. L-carnitine outward transport (H+ antiport) (CRNtHa)
   L-Carnitine [cytosol] + H+ [extracellular space] -> L-Carnitine [extracellular space] + H+ [cytosol]
   Genes: Slc22a4
   MetaNetX MNXR96910

484. L carnitine reversible transport (CRNt_copy2)
   L-Carnitine [extracellular space] -> L-Carnitine [cytosol]
   Genes: Slc22a4
   Rhea 34962, 34960; MetaNetX MNXR96906

485. L-carnitine inward transport by Na+ symport (CRNtuNa)
   L-Carnitine [extracellular space] + Sodium [extracellular space] -> L-Carnitine [cytosol] + Sodium [cytosol]
   Genes: Slc22a5
   MetaNetX MNXR96911

486. Fatty acid transport via diffusion (CRVNCtr)
   Cervonic acid, C22:6 n-3 [extracellular space] <-> Cervonic acid, C22:6 n-3 [cytosol]
   MetaNetX MNXR96919

487. Fatty acid electroneutral transport (FATP7t)
   Cervonic acid, C22:6 n-3 [cytosol] + Sodium [cytosol] <-> Cervonic acid, C22:6 n-3 [extracellular space] + Sodium [extracellular space]
   Genes: Slc27a5 or Slc27a2
   MetaNetX MNXR99456

488. Dopamine secretion via secretory vesicle (ATP driven) (DOPAVESSEC)
   2 ATP C10H12N5O13P3 [cytosol] + 3 Dopamine [cytosol] + 2 H2O [cytosol] -> 2 ADP C10H12N5O10P2 [cytosol] + 3 Dopamine [extracellular space] + 2 H+ [cytosol] + 2 Phosphate [cytosol]
   Genes: Slc18a1 or Slc18a2
   MetaNetX MNXR97756

489. DOPAt4 LPAREN 2 RPAREN r (DOPAt4_2_r)
   Dopamine [extracellular space] + 2 Sodium [extracellular space] <-> Dopamine [cytosol] + 2 Sodium [cytosol]
   Genes: Slc6a2 or Slc6a3
   MetaNetX MNXR97757

490. Dopamine uniport (DOPAtu)
   Dopamine [extracellular space] <-> Dopamine [cytosol]
   Genes: Slc22a3 or Slc22a2 or Slc22a2
   MetaNetX MNXR97758

491. Fatty acid electroneutral transport (FATP1t)
   Hexadecanoate (n-C16:0) [cytosol] + Sodium [cytosol] <-> Hexadecanoate (n-C16:0) [extracellular space] + Sodium [extracellular space]
   Genes: Slc27a1 or Slc27a4 or Slc27a1 or Slc27a3
   MetaNetX MNXR99450

492. Hexadecanoate  n C160  transport in via uniport (HDCAt)
   Hexadecanoate (n-C16:0) [extracellular space] <-> Hexadecanoate (n-C16:0) [cytosol]
   Rhea 45257, 45256; MetaNetX MNXR99101

493. Fatty acid electroneutral transport (FATP2t)
   Sodium [cytosol] + Octadecenoate (n-C18:1) [cytosol] <-> Sodium [extracellular space] + Octadecenoate (n-C18:1) [extracellular space]
   Genes: Slc27a1 or Slc27a1
   MetaNetX MNXR99451

494. Octadecenoate  n C181  transport in via uniport (OCDCEAt)
   Octadecenoate (n-C18:1) [extracellular space] <-> Octadecenoate (n-C18:1) [cytosol]
   Rhea 33658, 33655; MetaNetX MNXR99110

495. Fatty acid electroneutral transport (FATP3t)
   Sodium [cytosol] + Octadecanoate (n-C18:0) [cytosol] <-> Sodium [extracellular space] + Octadecanoate (n-C18:0) [extracellular space]
   Genes: Slc27a1 or Slc27a1
   MetaNetX MNXR99452

496. Octadecanoate  n C180  transport in via uniport (OCDCAt)
   Octadecanoate (n-C18:0) [extracellular space] <-> Octadecanoate (n-C18:0) [cytosol]
   Rhea 39807, 39808; MetaNetX MNXR99109

497. Fatty acid electroneutral transport (FATP8t)
   Lignoceric acid [cytosol] + Sodium [cytosol] <-> Lignoceric acid [extracellular space] + Sodium [extracellular space]
   Genes: Slc27a5 or Slc27a2
   MetaNetX MNXR99457

498. Fatty acid transport via diffusion (LGNCt)
   Lignoceric acid [extracellular space] <-> Lignoceric acid [cytosol]
   MetaNetX MNXR101065

499. Fatty acid electroneutral transport (FATP9t)
   Sodium [cytosol] + Nervonic acid [cytosol] <-> Sodium [extracellular space] + Nervonic acid [extracellular space]
   Genes: Slc27a5 or Slc27a2
   MetaNetX MNXR99458

500. Fatty acid transport via diffusion (NRVNCt)
   Nervonic acid [extracellular space] <-> Nervonic acid [cytosol]
   MetaNetX MNXR102024

501. Glycocholate transport via sodium cotransport (GCHOLAt2)
   Glycocholate [extracellular space] + 2 Sodium [extracellular space] -> Glycocholate [cytosol] + 2 Sodium [cytosol]
   Genes: Slc10a1 or Slc10a2
   MetaNetX MNXR100071

502. ABC bile acid transporter (GCHOLAt3)
   ATP C10H12N5O13P3 [cytosol] + Glycocholate [cytosol] + H2O [cytosol] -> ADP C10H12N5O10P2 [cytosol] + Glycocholate [extracellular space] + H+ [cytosol] + Phosphate [cytosol]
   Genes: Abcc3 or Abcb11 or Abcc3 or Abcc3
   MetaNetX MNXR100072

503. Bile acid intracellular transport (GCHOLAte)
   Glycocholate [extracellular space] <-> Glycocholate [cytosol]
   MetaNetX MNXR100073

504. Histamine secretion via secretory vesicle (ATP driven) (HISTAVESSEC)
   2 ATP C10H12N5O13P3 [cytosol] + 2 H2O [cytosol] + 3 Histamine extracellular [cytosol] -> 2 ADP C10H12N5O10P2 [cytosol] + 2 H+ [cytosol] + 3 Histamine extracellular [extracellular space] + 2 Phosphate [cytosol]
   Genes: Slc18a1 or Slc18a2
   MetaNetX MNXR100640

505. Histamine uniport (HISTAtu)
   Histamine extracellular [extracellular space] <-> Histamine extracellular [cytosol]
   Genes: Slc22a3 or Slc22a2 or Slc22a2
   MetaNetX MNXR100641

506. L-leucine transport in via sodium symport (LEUt4)
   L-Leucine [extracellular space] + Sodium [extracellular space] -> L-Leucine [cytosol] + Sodium [cytosol]
   Genes: Slc38a1 or Slc7a3 or Slc3a2 or Slc7a2 or Slc7a1 or Slc6a14 or Slc38a4
   Rhea 29264, 29263; MetaNetX MNXR101056

507. L-leucine transport via diffusion (LEUtec)
   L-Leucine [extracellular space] <-> L-Leucine [cytosol]
   Genes: Slc43a1 or Slc43a2
   MetaNetX MNXR101057

508. Methionine/Leucine exchange (Met in) (METLEUex)
   L-Leucine [cytosol] + L-Methionine [extracellular space] -> L-Leucine [extracellular space] + L-Methionine [cytosol]
   Genes: Slc3a2 and Slc7a5
   MetaNetX MNXR101477

509. Noradrenaline secretion via secretory vesicle (ATP driven) (NRPPHRVESSEC)
   2 ATP C10H12N5O13P3 [cytosol] + 2 H2O [cytosol] + 3 Norepinephrine [cytosol] -> 2 ADP C10H12N5O10P2 [cytosol] + 2 H+ [cytosol] + 3 Norepinephrine [extracellular space] + 2 Phosphate [cytosol]
   Genes: Slc18a1 or Slc18a2
   MetaNetX MNXR102017

510. NRPPHRt4 LPAREN 2 RPAREN r (NRPPHRt4_2_r)
   2 Sodium [extracellular space] + Norepinephrine [extracellular space] <-> 2 Sodium [cytosol] + Norepinephrine [cytosol]
   Genes: Slc6a2 or Slc6a3
   MetaNetX MNXR102018

511. Norepinephrine uniport (NRPPHRtu)
   Norepinephrine [extracellular space] <-> Norepinephrine [cytosol]
   Genes: Slc22a3 or Slc22a2 or Slc22a2
   MetaNetX MNXR102019

512. Taurocholate transport via sodium cotransport (TCHOLAt2)
   2 Sodium [extracellular space] + Taurocholic acid C26H45NO7S [extracellular space] -> 2 Sodium [cytosol] + Taurocholic acid C26H45NO7S [cytosol]
   Genes: Slc10a1 or Slc10a2
   MetaNetX MNXR104743

513. ABC bile acid transporter (TCHOLAt3)
   ATP C10H12N5O13P3 [cytosol] + H2O [cytosol] + Taurocholic acid C26H45NO7S [cytosol] -> ADP C10H12N5O10P2 [cytosol] + H+ [cytosol] + Phosphate [cytosol] + Taurocholic acid C26H45NO7S [extracellular space]
   Genes: Abcc3 or Abcb11 or Abcc3 or Abcc3
   Rhea 50055, 50053; MetaNetX MNXR104744

514. Bile acid intracellular transport (TCHOLAte)
   Taurocholic acid C26H45NO7S [extracellular space] <-> Taurocholic acid C26H45NO7S [cytosol]
   MetaNetX MNXR104745

515. Vitamin D3 release (VITD3t)
   Calciol; (+)-Vitamin D3 [cytosol] -> Calciol; (+)-Vitamin D3 [extracellular space]
   MetaNetX MNXR105203

516. Vitamin D3 uptake (VITD3t2)
   Calciol; (+)-Vitamin D3 [extracellular space] -> Calciol; (+)-Vitamin D3 [cytosol]
   MetaNetX MNXR105203